1-hydroxymethylpyrene
Mus musculus, Comparative Toxicogenomics Database, MeSH C065833

Interactions in context:
- SULT1A1 protein results in increased activity of 1-hydroxymethylpyrene (PMID 24802129)
- SULT1A1 protein results in increased sulfation of 1-hydroxymethylpyrene (PMID 24802129)
- SULT1D1 protein results in increased sulfation of 1-hydroxymethylpyrene (PMID 24802129)
- SULT1E1 protein results in increased activity of 1-hydroxymethylpyrene (PMID 24802129)
